Pathway figure: Molecular Targets of Oleanolic Acid in Insulin Resistance and Underlying Oxidative Stress: A Systematic Review
Paper: Potential Molecular Targets of Oleanolic Acid in Insulin Resistance and Underlying Oxidative Stress: A Systematic Review. Ángel Fernández-Aparicio, et al. Antioxidants (Basel). 2022 Aug;11(8):1517. PMC9404892, F3
Automatic matches of the figure's words to Homo sapiens gene names (unchecked): SLC2A4, GNAS, GNAL, G6PC1, G6PC2, G6PC3, PIK3CA, PIK3CB, PIK3CD, PIK3CG, PIK3R3, PIK3R4, PIK3R5, PIK3R6, PIK3R1, PIK3R2, IRS1, AKT3, AKT1, AKT2, PTPN1, CACNA1F

Caption: Oleanolic acid improves insulin signaling in peripheral tissues through a multimolecular mechanism. (1) OA is an activator of the insulin receptor, exerting an insulin mimetic role; (2) OA upregulates insulin sensitivity by inhibition of the tyrosine phosphatase PTP1B and TCPTP; (3) OA increases glucose uptake by activation of the PI3K/Akt pathway and GLUT-4 translocation; (4) OA also enhances glucose uptake and fatty acid oxidation in muscle and liver by activating the ERK1/2-AMPK axis; (5) OA preserves the glycogen pool in muscle and liver by stimulating glucokinase and repressing the glucose-6-phosphatase and glycogen phosphorylase activities.
